MNXR206587: reaction in the MetaNetX namespace

Reaction: L-dehydroascorbic acid + 20-hydroxy-E4-neuroprostane + H2O = 20-hydroperoxy-H4-neuroprostane + H(+) + L-ascorbate
Mass and charge balanced.

The same reaction in each source database:
- VMH RE2880C: h + L-ascorbate + 20-hydroperoxy-H4-neuroprostane => Water + dehydroascorbide(1-) + 20-hydroxy-E4-neuroprostane
